N5-Formyl-THF-Glu-N (cpd36809) in ModelSEED biochemistry

formula C20H21N7O6R, charge -1; SMILES *C(=O)CC[C@H](NC(=O)c1ccc(NC[C@H]2CNc3nc(N)[nH]c(=O)c3N2C=O)cc1)C(=O)[O-]

Synonyms: a (6S)-5-formyltetrahydrofolate; a folinic acid; an (6S)-N5-formyltetrahydrofolate

MetaCyc N5-Formyl-THF-Glu-N

Formed in:
- H2O + 5-10-METHENYL-THF-GLU-N <=> H+ + N5-Formyl-THF-Glu-N (rxn41948)
- ATP + L-Glutamate + N5-Formyl-THF-Glu-N <=> ADP + Phosphate + N5-Formyl-THF-Glu-N (rxn60835)
Consumed in:
- ATP + N5-Formyl-THF-Glu-N <=> ADP + Phosphate + 5-10-METHENYL-THF-GLU-N (rxn40763, EC 6.3.3.2)
- L-Glutamate + N5-Formyl-THF-Glu-N <=> H+ + N-formyl-L-glutamate + THF-GLU-N (rxn60562)